Reaction catalysed:
- adenosine + ATP = AMP + ADP + H(+)
Rhea reactions: adenosine + ATP = AMP + ADP + H(+) (RHEA:20824)
Cofactors recorded on its proteins: Mg(2+) (17), Co(2+) (1)
Pathways recorded on its proteins:
- Purine metabolism; AMP biosynthesis via salvage pathway; AMP from adenosine (16)

Swiss-Prot proteins (17 in 16 organisms):
- Arabidopsis thaliana (Mouse-ear cress): ADK1 (Q9SF85), ADK2 (Q9LZG0)
- Cricetulus griseus (Chinese hamster) (Cricetulus barabensis griseus): ADK (P55262)
- Dictyostelium discoideum (Social amoeba): adk (Q54MB5)
- Homo sapiens (Human): ADK (P55263)
- Mus musculus (Mouse): Adk (P55264)
- Mycobacterium bovis (strain ATCC BAA-935 / AF2122/97): adoK (P83736)
- Mycobacterium tuberculosis (strain ATCC 25177 / H37Ra): adoK (A5U4N0)
- Mycobacterium tuberculosis (strain ATCC 25618 / H37Rv): adoK (P9WID5)
- Mycobacterium tuberculosis (strain CDC 1551 / Oshkosh): adoK (P9WID4)
- Physcomitrium patens (Spreading-leaved earth moss) (Physcomitrella patens): ADK (O49923)
- Rattus norvegicus (Rat): Adk (Q64640)
- Saccharomyces cerevisiae (strain ATCC 204508 / S288c) (Baker's yeast): ADO1 (P47143)
- Schizophyllum commune (Split gill fungus): ADK (O93919)
- Schizosaccharomyces pombe (strain 972 / ATCC 24843) (Fission yeast): ado1 (P78825)
- Thermoplasma acidophilum (strain ATCC 25905 / DSM 1728 / JCM 9062 / NBRC 15155 / AMRC-C165): Ta0880 (Q9HJT3)
- Toxoplasma gondii: AK (Q9TVW2)

This is EC 2.7.1.20, adenosine kinase.
Class: Transferases (EC 2.-.-.-) > Transferring phosphorus-containing groups (EC 2.7.-.-) > Phosphotransferases with an alcohol group as acceptor (EC 2.7.1.-)
Comments:
- 2-Aminoadenosine can also act as acceptor.
